Pathway: ADP-L-glycero-beta-D-manno-heptose biosynthesis
Organism: Burkholderia cenocepacia (strain ATCC BAA-245 / DSM 16553 / LMG 16656 / NCTC 13227 / J2315 / CF5610) (Burkholderia cepacia (strain J2315))

Class: Nucleotide-sugar biosynthesis

Sub-pathway: ADP-L-glycero-beta-D-manno-heptose from D-glycero-beta-D-manno-heptose 7-phosphate
Step 4 of 4: ADP-L-glycero-D-manno-heptose-6-epimerase, gene hldD (BceJ2315_28800), UniProt B4EB34, EC 5.1.3.20
  ADP-D-glycero-beta-D-manno-heptose = ADP-L-glycero-beta-D-manno-heptose [RHEA:17577]
  Cofactors: NADP(+)
  Evidence for the pathway: by sequence model
